A lipid-related gene of Danio rerio (LIPID MAPS Proteome Database).

Similarity: Contains 1 C2 domain.
GO function: phospholipase activity (IEA)
GO process: phospholipid catabolic process (IEA)
Domains: Acyl transferase/acyl hydrolase/lysophospholipase; C2 domain; Lysophospholipase, catalytic domain

Name of this entry: pla2g4aa, phospholipase A2, group IVAa (cytosolic, calcium-dependent) (Danio rerio).